Regulator: 4-(2,6-dichlorobenzamido)-N-(piperidin-4-yl)-pyrazole-3-carboxamide
Type: chemical
Organism: Homo sapiens
Identifier: CHEBI:91326

Targets:
4-(2,6-dichlorobenzamido)-N-(piperidin-4-yl)-pyrazole-3-carboxamide (chemical) down-regulates CCNA2 by chemical inhibition. Other
4-(2,6-dichlorobenzamido)-N-(piperidin-4-yl)-pyrazole-3-carboxamide (chemical) down-regulates CCNB1 by chemical inhibition. Other
4-(2,6-dichlorobenzamido)-N-(piperidin-4-yl)-pyrazole-3-carboxamide (chemical) down-regulates CCND1 by chemical inhibition. Other
4-(2,6-dichlorobenzamido)-N-(piperidin-4-yl)-pyrazole-3-carboxamide (chemical) down-regulates CCND3 by chemical inhibition. Other
4-(2,6-dichlorobenzamido)-N-(piperidin-4-yl)-pyrazole-3-carboxamide (chemical) down-regulates CCNE1 by chemical inhibition. Other
4-(2,6-dichlorobenzamido)-N-(piperidin-4-yl)-pyrazole-3-carboxamide (chemical) down-regulates CDK1 by chemical inhibition. Other
4-(2,6-dichlorobenzamido)-N-(piperidin-4-yl)-pyrazole-3-carboxamide (chemical) down-regulates the activity of CDK1 by chemical inhibition. PMID 22037378, PMID 29901072
4-(2,6-dichlorobenzamido)-N-(piperidin-4-yl)-pyrazole-3-carboxamide (chemical) down-regulates the activity of CDK2 by chemical inhibition. PMID 29901072, PMID 22037378
4-(2,6-dichlorobenzamido)-N-(piperidin-4-yl)-pyrazole-3-carboxamide (chemical) down-regulates CDK2 by chemical inhibition. Other
4-(2,6-dichlorobenzamido)-N-(piperidin-4-yl)-pyrazole-3-carboxamide (chemical) down-regulates CDK3 by chemical inhibition. Other
4-(2,6-dichlorobenzamido)-N-(piperidin-4-yl)-pyrazole-3-carboxamide (chemical) down-regulates the activity of CDK4 by chemical inhibition. PMID 29901072
4-(2,6-dichlorobenzamido)-N-(piperidin-4-yl)-pyrazole-3-carboxamide (chemical) down-regulates CDK4 by chemical inhibition. Other
4-(2,6-dichlorobenzamido)-N-(piperidin-4-yl)-pyrazole-3-carboxamide (chemical) down-regulates CDK5 by chemical inhibition. Other
4-(2,6-dichlorobenzamido)-N-(piperidin-4-yl)-pyrazole-3-carboxamide (chemical) down-regulates CDK6 by chemical inhibition. Other
4-(2,6-dichlorobenzamido)-N-(piperidin-4-yl)-pyrazole-3-carboxamide (chemical) down-regulates the activity of CDK9 by chemical inhibition. PMID 29901072
4-(2,6-dichlorobenzamido)-N-(piperidin-4-yl)-pyrazole-3-carboxamide (chemical) down-regulates TP53 by chemical inhibition. Other